One subsystem of Taffi2014 - Extension of metabolic reconstruction of Pseudomonas putida KT2440 with aerobic pathway of PCBs degradation (BioModels MODEL1407250000), a genome-scale metabolic model of Pseudomonas putida: 15 reactions and 16 genes.

1. ATP phosphoribosyltransferase reversible, EC 2.4.2.17
   ATP + 5-Phospho-alpha-D-ribose 1-diphosphate <-> Diphosphate + 1-(5-Phosphoribosyl)-ATP  (cytoplasm)
   Genes: PP_0965
   Evidence: PMID 12534463

2. phosphoribosyl-ATP pyrophosphatase, EC 3.6.1.31
   H2O + 1-(5-Phosphoribosyl)-ATP -> H+ + Diphosphate + 1-(5-Phosphoribosyl)-AMP  (cytoplasm)
   Genes: PP_5015
   Evidence: PMID 12534463

3. phosphoribosyl-AMP cyclohydrolase, EC 3.5.4.19
   H2O + 1-(5-Phosphoribosyl)-AMP -> 1-(5-Phosphoribosyl)-5-[(5-phosphoribosylamino)methylideneamino]imidazole-4-carboxamide  (cytoplasm)
   Genes: PP_5014
   Evidence: PMID 12534463

4. 1-(5-phosphoribosyl)-5-[(5-phosphoribosylamino)methylideneamino)imidazole-4-carboxamide isomerase (irreversible), EC 5.3.1.16
   1-(5-Phosphoribosyl)-5-[(5-phosphoribosylamino)methylideneamino]imidazole-4-carboxamide -> 5-[(5-phospho-1-deoxyribulos-1-ylamino)methylideneamino]-1-(5-phosphoribosyl)imidazole-4-carboxamide  (cytoplasm)
   Genes: PP_0292
   Evidence: PMID 12534463

5. Imidazole-glycerol-3-phosphate synthase, EC 2.4.2.-, 4.1.3.-, 4.3.2.
   L-Glutamine + 5-[(5-phospho-1-deoxyribulos-1-ylamino)methylideneamino]-1-(5-phosphoribosyl)imidazole-4-carboxamide -> 5-Amino-1-(5-Phospho-D-ribosyl)imidazole-4-carboxamide + D-erythro-1-(Imidazol-4-yl)glycerol 3-phosphate + L-Glutamate + H+  (cytoplasm)
   Genes: (PP_0293) and (PP_0290)
   Evidence: PMID 12534463

6. imidazoleglycerol-phosphate dehydratase, EC 4.2.1.19
   D-erythro-1-(Imidazol-4-yl)glycerol 3-phosphate -> H2O + 3-(Imidazol-4-yl)-2-oxopropyl phosphate  (cytoplasm)
   Genes: PP_0289
   Evidence: PMID 12534463, 15042344

7. histidinol-phosphate transaminase reversible, EC 2.6.1.9
   L-Glutamate + 3-(Imidazol-4-yl)-2-oxopropyl phosphate <-> 2-Oxoglutarate + L-Histidinol phosphate  (cytoplasm)
   Genes: PP_0967
   Evidence: PMID 12534463

8. histidinol-phosphatase, EC 3.1.3.15
   H2O + L-Histidinol phosphate -> L-Histidinol + Phosphate  (cytoplasm)
   Genes: PP_0059
   Evidence: PMID 12534463, 15042344

9. histidinol dehydrogenase, EC 1.1.1.23
   H2O + L-Histidinol + 2 Nicotinamide adenine dinucleotide -> 3 H+ + L-Histidine + 2 Nicotinamide adenine dinucleotide - reduced  (cytoplasm)
   Genes: PP_0966
   Evidence: PMID 1461

10. histidase, EC 4.3.1.3
   L-Histidine -> Ammonium + Urocanate  (cytoplasm)
   Genes: PP_5032
   Evidence: PMID 8251759

11. urocanase, EC 4.2.1.49
   H2O + Urocanate -> 4-Imidazolone-5-propanoate  (cytoplasm)
   Genes: PP_5033
   Evidence: PMID 7901006

12. imidazolonepropionase, EC 3.5.2.7
   4-Imidazolone-5-propanoate + H2O -> N-Formimidoyl-L-glutamate + H+  (cytoplasm)
   Genes: PP_5030
   Evidence: PMID 2842309, 16475788

13. N-formimino-L-glutamate inimohydrolase, EC 3.5.3.13
   N-Formimidoyl-L-glutamate + H2O + 2 H+ -> N-Formyl-L-glutamate + Ammonia  (cytoplasm)
   Genes: PP_5036
   Evidence: PMID 16475788

14. N-Formyl-L-glutamate amidohydrolase, EC 3.5.1.68
   N-Formyl-L-glutamate + H2O -> Formate + L-Glutamate + 2 H+  (cytoplasm)
   Genes: PP_5029
   Evidence: PMID 16475788

15. Histidyl-tRNA synthetase, EC 6.1.1.21
   ATP + L-Histidine + tRNA(His) -> AMP + L-Histidyl-tRNA(His) + Diphosphate  (cytoplasm)
   Genes: PP_0854
   Evidence: PMID 12534463

Genes: PP_0965, PP_5036, PP_5032, PP_0966, PP_0059, PP_0854, PP_0967, PP_0293, PP_0290, PP_0289, PP_5030, PP_5029, PP_5014, PP_5015, PP_0292, PP_5033

Subsystem: Histidine Metabolism